MIBiG BGC0000942: petrobactin

Organism: Bacillus anthracis str. Ames (NCBI taxon 198094)
Biosynthetic class: other
Locus: AE016879.1, positions 1864729-1871818. Evidence linking the locus to the compound: Enzymatic assays
Annotation: completeness complete, quality questionable.

Compounds
petrobactin: C34H50N6O11, 718.3538 Da; SMILES OC(=O)C(O)(CC(=O)NCCCCNCCCNC(=O)C1=CC=C(O)C(O)=C1)CC(=O)NCCCCNCCCNC(=O)C1=CC=C(O)C(O)=C1; bioactivity: siderophore; database ids npatlas:NPA010109

Genes, in cluster order
asbA (BA_1981, AAP25873.1; 602 aa, + strand): petrobactin biosynthesis protein AsbA. predicted role: biosynthetic; domains IucA_IucC
asbB (BA_1982, AAP25874.1; 612 aa, + strand): petrobactin biosynthesis protein AsbB. predicted role: biosynthetic; domains IucA_IucC
asbC (BA_1983, AAP25875.1; 412 aa, + strand): 3,4-dihydroxybenzoic acid-AMP ligase AsbC. predicted role: biosynthetic, additional; domain order AMP-binding; EC 2.7.7.-
asbD (BA_1984, AAP25876.1; 91 aa, + strand): petrobactin biosynthesis aryl carrier protein AsbD
asbE (BA_1985, AAP25877.1; 327 aa, + strand): petrobactin biosynthesis protein AsbE
asbF (BA_1986, AAP25878.1; 280 aa, + strand): petrobactin biosynthesis protein AsbF

References: PMID 14756782, PMID 3346087, PMID 1855748